Pathway: glycerophospholipid metabolism
Organism: Thermoanaerobacter pseudethanolicus (strain ATCC 33223 / 39E) (Clostridium thermohydrosulfuricum)

Class: Membrane lipid metabolism

Member: Glycerol-3-phosphate dehydrogenase [NAD(P)+], gene gpsA (Teth39_0841), UniProt B0K8N5, EC 1.1.1.94
  dihydroxyacetone phosphate + NADH + H(+) => sn-glycerol 3-phosphate + NAD(+) [RHEA:11092]
  dihydroxyacetone phosphate + NADPH + H(+) => sn-glycerol 3-phosphate + NADP(+) [RHEA:11096]
  Location: Cytoplasm
  Evidence for the pathway: by sequence model
